ABI3: innate immunity interactions
Curated in InnateDB. Organism: Homo sapiens.

- ACTN3 interacts with ABI3 (physical association). two hybrid, PMID 25416956